EC 6.1.1.1: tyrosine-tRNA ligase (BRENDA) (part 7 of 7)
Reaction: ATP + L-tyrosine + tRNATyr = AMP + diphosphate + L-tyrosyl-tRNATyr

Protein in Methanocaldococcus jannaschii DSM 2661: tyrS (Q57834) [Kobayashi 2003]
Natural substrates and products in Methanocaldococcus jannaschii DSM 2661: ATP + L-tyrosine + tRNATyr -> AMP + diphosphate + L-tyrosyl-tRNATyr [Kobayashi 2003]
Substrates and products in Methanocaldococcus jannaschii DSM 2661: ATP + L-tyrosine + tRNATyr(G34C) -> AMP + diphosphate + L-tyrosyl-tRNATyr(G34C) (the enzyme strictly recognizes the C1-G72 base pair, whereas the enzyme from Thermus thermophilus recognizes the G1-C72 in a different manner using different residues) [Kobayashi 2003]; ATP + L-tyrosine + tRNATyr(wild-type) -> AMP + diphosphate + L-tyrosyl-tRNATyr(wild-type) (the enzyme strictly recognizes the C1-G72 base pair, whereas the enzyme from Thermus thermophilus recognizes the G1-C72 in a different manner using different residues) [Kobayashi 2003]

Protein in Thermus thermophilus HB27 / ATCC BAA-163 / DSM 7039: purified recombinant enzyme [Yaremchuk 2002]
Natural substrates and products in Thermus thermophilus HB27 / ATCC BAA-163 / DSM 7039: ATP + tyrosine + tRNATyr -> AMP + Tyr-tRNATyr + diphosphate [Yaremchuk 2002]
Substrates and products in Thermus thermophilus HB27 / ATCC BAA-163 / DSM 7039: ATP + tyrosine + tRNATyr -> AMP + Tyr-tRNATyr + diphosphate (tRNATyr structure requirements, the C-terminal domain has a crucial role in the recognition of tRNATyr, first by recognizing the tRNA's unique shape and secondly by participating in specific interactions with one of the anticodon bases) [Yaremchuk 2002]

Protein in Archaeoglobus fulgidus: tyrS (O29482) [Kuratani 2006]
Crystal structure in Archaeoglobus fulgidus: hanging-drop, vapor-diffusion method. Crystals belong to the space group P2(1), with unit cell parameters a = 40.62 A, b = 96.16 A, c = 92.64 A, beta = 94.41° [Kuratani 2006]
Names used in Archaeoglobus fulgidus: TyrRS [Kuratani 2006]

Protein in Mycobacterium tuberculosis ATCC 25618: tyrS (P9WFT1) [Mykuliak 2014]
Natural substrates and products in Mycobacterium tuberculosis ATCC 25618: ATP + L-tyrosine + tRNATyr -> AMP + diphosphate + L-tyrosyl-tRNATyr [Mykuliak 2014]; enzyme MtTyrRS is incapable of cross-recognition and aminoacylation of human cytoplasmic tRNATyr [Mykuliak 2014]

Protein in Leishmania donovani BPK282A1: E9BC28 [Anand 2016]
Natural substrates and products in Leishmania donovani BPK282A1: ATP + L-tyrosine + tRNATyr -> AMP + diphosphate + L-tyrosyl-tRNATyr [Anand 2016]
Substrates and products in Leishmania donovani BPK282A1: ATP + L-tyrosine + tRNATyr -> AMP + diphosphate + L-tyrosyl-tRNATyr [Anand 2016]

Protein in Methanocaldococcus jannaschii TCC 43067 / DSM 2661 / JAL-1 / JCM 10045 / NBRC 100440: tyrS (Q57834) (i.e. Methanocaldococcus jannaschii) [Druart 2017]
Natural substrates and products in Methanocaldococcus jannaschii TCC 43067 / DSM 2661 / JAL-1 / JCM 10045 / NBRC 100440: ATP + L-tyrosine + tRNATyr -> AMP + diphosphate + L-tyrosyl-tRNATyr [Druart 2017]
Substrates and products in Methanocaldococcus jannaschii TCC 43067 / DSM 2661 / JAL-1 / JCM 10045 / NBRC 100440: enzyme TyrRS has a detectable, natural, tRNA-acylation activity for the D-tyrosine stereoisomer, being capable of charging D-Tyr onto tRNATyr to form D-Tyr-tRNA instead of the usual L-Tyr-tRNA [Druart 2017]

Protein in Methanosarcina mazei: studied in [Hauenstein 2008]
Names used in Methanosarcina mazei: Tyrosyl-tRNA synthetase [Hauenstein 2008]

Protein in Aeropyrum pernix DSM 11879: tyrS (Q9YA64) [Iwaki 2005, Iwaki 2012]
Natural substrates and products in Aeropyrum pernix DSM 11879: ATP + L-tyrosine + tRNATyr -> AMP + diphosphate + L-tyrosyl-tRNATyr [Iwaki 2012]

Protein in Staphylococcus aureus ATCC 25923: studied in [Xiao 2011, Sun 2014]

Protein in Pyrococcus horikoshii ATCC 700860 / DSM 12428 / JCM 9974 / NBRC 100139 / OT-3: tyrS (O58739) [Datt 2014]

Protein in Pseudomonas aeruginosa ATCC 15692 / DSM 22644 / CIP 104116 / JCM 14847 / LMG 12228 / 1C / PRS 101 / PAO1: tyrS1 (Q9HWP3) [Skupinska 2017]

References:
[Yaremchuk 2002] Yaremchuk, A.; Kriklivyi, I.; Tukalo, M.; Cusack, S. Class I tyrosyl-tRNA synthetase has a class II mode of cognate tRNA recognition (2002), EMBO J., 21, 3829-3840.
[Kuratani 2006] Kuratani, M.; Sakai, H.; Takahashi, M.; Yanagisawa, T.; Kobayashi, T.; Murayama, K.; Chen, L.; Liu, Z.J.; Wang, B.C.; Kuroishi, C.; Kuramitsu, S.; Terada, T.; Bessho, Y.; Shirouzu, M.; Sekine, S.; Yokoyama, S. Crystal structures of tyrosyl-tRNA synthetases from Archaea (2006), J. Mol. Biol., 355, 395-408.
[Hauenstein 2008] Hauenstein, S.I.; Hou, Y.M.; Perona, J.J. The homotetrameric phosphoseryl-tRNA synthetase from Methanosarcina mazei exhibits half-of-the-sites activity (2008), J. Biol. Chem., 283, 21997-22006.
[Xiao 2011] Xiao, Z.P.; Ouyang, H.; Wang, X.D.; Lv, P.C.; Huang, Z.J.; Yu, S.R.; Yi, T.F.; Yang, Y.L.; Zhu, H.L. 4-Alkoxy-3-arylfuran-2(5H)-ones as inhibitors of tyrosyl-tRNA synthetase: Synthesis, molecular docking and antibacterial evaluation (2011), Bioorg. Med. Chem., 19, 3884-3891.
[Iwaki 2005] Iwaki, J.; Suzuki, R..; Fujimoto, Z.; Momma, M.; Kuno, A.; Hasegawa, T. Overexpression, purification and crystallization of tyrosyl-tRNA synthetase from the hyperthermophilic archaeon Aeropyrum pernix K1 (2005), Acta Crystallogr. Sect. F, 61, 1003-1005.
[Iwaki 2012] Iwaki, J.; Endo, K.; Ichikawa, T.; Suzuki, R.; Fujimoto, Z.; Momma, M.; Kuno, A.; Nishimura, S.; Hasegawa, T. Studies on crenarchaeal tyrosylation accuracy with mutational analyses of tyrosyl-tRNA synthetase and tyrosine tRNA from Aeropyrum pernix (2012), J. Biochem., 152, 539-548.
[Kobayashi 2003] Kobayashi, T.; Nureki, O.; Ishitani, R.; Yaremchuk, A.; Tukalo, M.; Cusack, S.;, Sakamoto K, Yokoyama S. Structural basis for orthogonal tRNA specificities of tyrosyl-tRNA synthetases for genetic code expansion (2003), Nat. Struct. Biol., 10, 425-432.
[Mykuliak 2014] Mykuliak, V.V.; Dragan, A.I.; Kornelyuk, A.I. Structural states of the flexible catalytic loop of M. tuberculosis tyrosyl-tRNA synthetase in different enzyme-substrate complexes (2014), Eur. Biophys. J., 43, 613-622 .
[Anand 2016] Anand, S.; Madhubala, R. Twin attributes of tyrosyl-tRNA synthetase of Leishmania donovani a housekeeping protein translation enzyme and a mimic of host chemokine (2016), J. Biol. Chem., 291, 17754-17771 .
[Druart 2017] Druart, K.; Guennec, M.L.; Palmai, Z.; Simonson, T. Probing the stereospecificity of tyrosyl- and glutaminyl-tRNA synthetase with molecular dynamics (2017), J. Mol. Graph. Model., 71, 192-199 .
[Sun 2014] Sun, J.; Liu, J.; Zhou, W.; Guo, F.; Wang, X.; Zhu, H. 4-Hydroxy-3-(naphthalen-1-ylmethyl)thiophen-2(5H)-one as inhibitors of tyrosyl-tRNA synthase Synthesis, molecular docking and antibacterial evaluation (2014), J. Mol. Struct., 1056-1057, 104-109 .
[Datt 2014] Datt, M.; Sharma, A. Conformational landscapes for KMSKS loop in tyrosyl-tRNA synthetases (2014), J. Struct. Funct. Genomics, 15, 45-61 .
[Skupinska 2017] Skupinska, M.; Stepniak, P.; Letowska, I.; Rychlewski, L.; Barciszewska, M.; Barciszewski, J.; Giel-Pietraszuk, M. Natural compounds as inhibitors of tyrosyl-tRNA synthetase (2017), Microb. Drug Resist., 23, 308-320 .